Receptor: Cnr1
Organism: Mus musculus
Protein name: Cannabinoid receptor 1

Ligands in cell-cell communication lists:
Gnai2 (Guanine nucleotide-binding protein G(i) subunit alpha-2): listed by Cain 2020, CellTalkDB, LIANA mouse consensus, OmniPath ligrecextra, Skelly 2018; PMID 11168387, 35637350
Tcn2 (Transcobalamin-2): listed by Cain 2020, LIANA mouse consensus, OmniPath ligrecextra, Skelly 2018; PMID 32196115
2AG (made or released through Dagla): listed by CellChatDB v2; 2-AG signalling; non-protein signaling; PMID 15115777
2AG (made or released through Daglb): listed by CellChatDB v2; 2-AG signalling; non-protein signaling; PMID 15115777
Agt (Angiotensinogen): listed by NicheNet v1; predicted
Anandamide: listed by MEBOCOST; metabolite receptor; PMID 17935697, 26900150
Apln (Apelin): listed by NicheNet v1; predicted
Ccl19 (C-C motif chemokine 19): listed by NicheNet v1; predicted
Ccl20 (C-C motif chemokine 20): listed by NicheNet v1; predicted
Ccl21a (C-C motif chemokine 21a): listed by NicheNet v1; predicted
Ccl25 (C-C motif chemokine 25): listed by NicheNet v1; predicted
Ccl28 (C-C motif chemokine 28): listed by NicheNet v1; predicted
Ccl5 (C-C motif chemokine 5): listed by NicheNet v1; predicted
Cort (Cortistatin): listed by NicheNet v1; predicted
Cxcl1 (Growth-regulated alpha protein): listed by NicheNet v1; predicted
Cxcl10 (C-X-C motif chemokine 10): listed by NicheNet v1; predicted
Cxcl11 (C-X-C motif chemokine 11): listed by NicheNet v1; predicted
Cxcl12 (Stromal cell-derived factor 1): listed by NicheNet v1; predicted
Cxcl13 (C-X-C motif chemokine 13): listed by NicheNet v1; predicted
Cxcl16 (C-X-C motif chemokine 16): listed by NicheNet v1; predicted
Cxcl2 (C-X-C motif chemokine 2): listed by NicheNet v1; predicted
Cxcl5 (C-X-C motif chemokine 5): listed by NicheNet v1; predicted
Cxcl9 (C-X-C motif chemokine 9): listed by NicheNet v1; predicted
Gal (Galanin peptides): listed by NicheNet v1; predicted
Gm13306: listed by NicheNet v1; predicted
Hc: listed by NicheNet v1; predicted
Insl5 (Insulin-like peptide INSL5): listed by NicheNet v1; predicted
MG(0:0/20:4(5Z,8Z,11Z,14Z)/0:0): listed by MEBOCOST; metabolite receptor
Npy (Pro-neuropeptide Y): listed by NicheNet v1; predicted
Pdyn (Proenkephalin-B): listed by NicheNet v1; predicted
Penk (Proenkephalin-A): listed by NicheNet v1; predicted
Pf4 (Platelet factor 4): listed by NicheNet v1; predicted
Pmch (Pro-MCH): listed by NicheNet v1; predicted
Pnoc (Prepronociceptin): listed by NicheNet v1; predicted
Pomc (Pro-opiomelanocortin): listed by NicheNet v1; predicted
Ppbp: listed by NicheNet v1; predicted
Ppy (Pancreatic polypeptide prohormone): listed by NicheNet v1; predicted
Pyy (Peptide YY): listed by NicheNet v1; predicted
Rln3 (Relaxin-3): listed by NicheNet v1; predicted
Saa1 (Serum amyloid A-1 protein): listed by NicheNet v1; predicted
Sst (Somatostatin): listed by NicheNet v1; predicted